Pathway figure: Genomic Characterization of the Inherited Bone Marrow Failure Syndromes
Paper: PMC3835370
Text mining of the figure suggests these Homo sapiens genes: MT-TA, RPL11, RPS17, RPS7, RPS10, RPL26, RPS19, RPS26, RPL35A, GAR1, RPS24, NOP10, NHP2, RPS29, SBDS
